# MicC regulon

Organism: Escherichia coli K-12 MG1655
Source: RegulonDB 14.5
Regulator type: small RNA
Targets: 1 genes (0 activated, 1 repressed, 0 both)
Sequences: binding site in capitals, flanks in lower case

Regulated transcription units and genes:
- ompC: ompC, outer membrane porin C
    repressor, site tgcagtggcaTAAAAAAGCAAATAAAGGCATATAACagagggttaa at -27.5 from the first gene; strong evidence (inferred from expression pattern; site mutation). PMID 15466019

Encoded by: micC
Also called: Tke8; IS063; MicC
